Causal activity model. Organism: Mus musculus.

1. activity of Fkrp [mutant phenotype: PMID 19155270]
   is causally upstream of or within step 2 (glycoprotein biosynthetic process) [mutant phenotype: PMID 19155270]

2. glycoprotein biosynthetic process

3. activity of Fkrp [mutant phenotype: PMID 19155270]
   is causally upstream of or within muscle structure development [mutant phenotype: PMID 19155270]

4. activity of Fkrp [mutant phenotype: PMID 19155270]
   is causally upstream of or within camera-type eye development [mutant phenotype: PMID 19155270]

5. activity of Fkrp [mutant phenotype: PMID 19155270]
   is causally upstream of or within neuron migration [mutant phenotype: PMID 19155270]

6. laminin binding, enabled by Dag1 [direct assay: PMID 19155270]

Gene products: Dag1, Fkrp

Model: Fkrp mouse PMID:19155270